Curated chemical-gene interactions, Comparative Toxicogenomics Database
Organism: Homo sapiens

The compound results in increased secretion of protein:
- CCL2, IL13 (PMID 17696452)

The compound results in decreased activity of protein:
- KCNH2 (PMID 17146843)

Interactions in context:
- 8-(4-sulfophenyl)theophylline inhibits the reaction [the compound results in increased secretion of CCL2 protein] (PMID 17696452)
- 8-(4-sulfophenyl)theophylline inhibits the reaction [the compound results in increased secretion of IL13 protein] (PMID 17696452)
- the compound inhibits the reaction [PDE8B protein results in increased metabolism of Cyclic AMP] (PMID 12681444)

Effects on cell and tissue processes:
- the compound results in decreased cytokinesis, in Erythroid Cells (PMID 26724640)
- the compound results in decreased enucleation, in Erythroid Cells (PMID 26724640)
- the compound results in decreased histamine secretion mediated by immunoglobulin, in Mast Cells (PMID 6206873)
- [the compound co-treated with Adenosine] results in decreased leukocyte chemotaxis, in Monocytes (PMID 6792274)
- [Adenosine co-treated with the compound] results in decreased leukocyte chemotaxis, in Leukocytes (PMID 279007)
- homocysteine thiolactone promotes the reaction [[Adenosine co-treated with the compound] results in decreased leukocyte chemotaxis], in Leukocytes (PMID 279007)

Compound: 9-(2-hydroxy-3-nonyl)adenine (MeSH C010192)
